Complex: BASC (Ab 81) complex (BRCA1-associated genome surveillance complex)
Species: Homo sapiens
Database: CORUM
Description: For isolation of the BASC complex (Ab 81), polyclonal antibodies against GST-BRCA1 1501-1861 were used.
Functions: nucleus; DNA repair; DNA damage response
Disease: BRCA1 is involved in breast cancer.
Purification: coimmunoprecipitation; molecular sieving; ion exchange chromatography
Reference: PMID 10783165

Subunits (6):
- ATM (ATM serine/threonine kinase): Serine-protein kinase ATM
- BRCA1 (BRCA1 DNA repair associated): Breast cancer type 1 susceptibility protein
- MLH1 (mutL homolog 1): DNA mismatch repair protein Mlh1
- RFC1 (replication factor C subunit 1): Replication factor C subunit 1
- RFC2 (replication factor C subunit 2): Replication factor C subunit 2
- RFC4 (replication factor C subunit 4): Replication factor C subunit 4
